9-ethyl-6,6-dimethyl-8-(4-oxetan-3-ylpiperazin-1-yl)-11-oxo-6,11-dihydro-5H-benzo(b)carbazole-3-carbonitrile
organism not stated, Comparative Toxicogenomics Database, MeSH C562235

9-ethyl-6,6-dimethyl-8-(4-oxetan-3-ylpiperazin-1-yl)-11-oxo-6,11-dihydro-5H-benzo(b)carbazole-3-carbonitrile results in decreased activity of protein:
- ALK (PMID 21823617)

9-ethyl-6,6-dimethyl-8-(4-oxetan-3-ylpiperazin-1-yl)-11-oxo-6,11-dihydro-5H-benzo(b)carbazole-3-carbonitrile affects the activity of protein:
- INSR (PMID 21823617)
